cis-3-oxooctadec-9-enoyl-acp (cpd16634) in ModelSEED biochemistry

Formed in:
- Malonyl-acyl-carrierprotein- + cis-hexadec-7-enoyl-acp <=> CO2 + ACP + cis-3-oxooctadec-9-enoyl-acp (rxn12327)
Consumed in:
- NADPH + cis-3-oxooctadec-9-enoyl-acp <=> NADP + cis-3-hydroxyoctadec-9-enoyl-acp (rxn12326)